Pathway: Apelin signaling pathway
KEGG reference pathway map04371
Class: Environmental Information Processing > Signal transduction

Apelin is an endogenous peptide capable of binding the apelin receptor (APJ), which was originally described as an orphan G-protein-coupled receptor. Apelin and APJ are widely expressed in various tissues and organ systems. They are implicated in different key physiological processes such as angiogenesis, cardiovascular functions, cell proliferation and energy metabolism regulation. On the other hand, this ligand receptor couple is also involved in several pathologies including diabetes, obesity, cardiovascular disease and cancer.

## Interactions and regulation
  The complex of NOTCH3 + JAG1 induces expression of CCND1.
  APLN/APELA activates APLNR.
  APLN/APELA represses expression of TGFBR1 and SERPINE1.
  APLNR binds GNAI group (GNAI, GNB1, GNB2, GNB3, GNB4, GNB5, GNG2, GNG3, GNG4, GNG5, GNG7, GNG8, GNG10, GNG11, GNG12, GNG13, GNGT1, GNGT2), GNAQ group (GNAQ, GNB1, GNB2, GNB3, GNB4, GNB5, GNG2, GNG3, GNG4, GNG5, GNG7, GNG8, GNG10, GNG11, GNG12, GNG13, GNGT1, GNGT2) and GNA13 group (GNA13, GNB1, GNB2, GNB3, GNB4, GNB5, GNG2, GNG3, GNG4, GNG5, GNG7, GNG8, GNG10, GNG11, GNG12, GNG13, GNGT1, GNGT2).
  APLNR indirectly induces expression of PIK3C3/PIK3R4.
  GNAI group activates PIK3CG/PIK3R5_6 and PRKCE.
  GNAI group inhibits ADCY1 group (ADCY1, ADCY2, ADCY3, ADCY4, ADCY5, ADCY6, ADCY7, ADCY8, ADCY9, ADCY10).
  PRKCE activates HRAS group (HRAS, KRAS, NRAS, RRAS, RRAS2, MRAS), SLC9A1 and MYLK.
  MYLK activates MYL2/MYL3/MYL4 by phosphorylation.
  HRAS group activates RAF1.
  RAF1 activates MAP2K1/MAP2K2 by phosphorylation.
  MAP2K1/MAP2K2 activates ERK by phosphorylation.
  ERK activates RPS6KB by phosphorylation.
  ERK activates SLC9A1.
  RPS6KB activates RP-S6e.
  ADCY1 group activates 3',5'-Cyclic AMP.
  3',5'-Cyclic AMP activates PKA.
  PKA activates LIPE by phosphorylation.
  PIK3CG/PIK3R5_6 acts indirectly on AKT (phosphorylation).
  AKT activates NOS1/NOS2/NOS3, ERK and PDE3B by phosphorylation.
  AKT indirectly activates MTOR.
  NOS1/NOS2/NOS3 activates Nitric oxide.
  MTOR activates RPS6KB by phosphorylation.
  ERK activates RPS6KB.
  ERK induces expression of EGR1 and JAG1.
  JAG1 binds NOTCH3.
  EGR1 induces expression of SPP1.
  PDE3B inhibits 3',5'-Cyclic AMP.
  GNAQ group activates PRKAA/PRKAB/PRKAG, HRAS group and PLCB.
  PLCB activates D-myo-Inositol 1,4,5-trisphosphate and Diacylglycerol.
  Diacylglycerol activates PRKCE.
  D-myo-Inositol 1,4,5-trisphosphate activates ITPR1/ITPR2/ITPR3 and RYR1/RYR2/RYR3.
  RYR1/RYR2/RYR3 activates Calcium cation.
  Calcium cation activates CALM.
  CALM activates MYLK and NOS1/NOS2/NOS3.
  PRKAA/PRKAB/PRKAG induces expression of PLIN1.
  PRKAA/PRKAB/PRKAG indirectly induces expression of PPARGC1A and KLF2.
  PRKAA/PRKAB/PRKAG indirectly represses expression of SPHK.
  PPARGC1A induces expression of UCP1, NRF1 and TFAM.
  KLF2 induces expression of NOS1/NOS2/NOS3.
  SPHK activates Sphingosine 1-phosphate.
  PIK3C3/PIK3R4 binds BECN.
  BECN activates MAP1LC.
  GNA13 group indirectly activates CAMK4.
  CAMK4 inhibits HDAC4_5 by phosphorylation.
  HDAC4_5 represses expression of MEF2A group (MEF2A, MEF2B, MEF2C, MEF2D).
  MEF2A group induces expression of KLF2.
  TGFBR1 activates SMAD2/SMAD3.
  SMAD2/SMAD3 binds SMAD4.
  SERPINE1 inhibits PLAT.
  PLAT inhibits Fibrin.
  The complex of SMAD4 + SMAD2/SMAD3 induces expression of SPHK, ACTA2 and CTGF.
  The complex of SMAD4 + SMAD2/SMAD3 represses expression of CDH1.
  AGTR1 activates SERPINE1.

## Orthologs on the map
  myosin-light-chain kinase (MYLK, K00907) [EC 2.7.11.18]: human MYLK4, MYLK, MYLK2, MYLK3
  phosphatidylinositol 3-kinase (PIK3C3, VPS34, K00914) [EC 2.7.1.137]: human PIK3C3; budding yeast VPS34
  tissue plasminogen activator (PLAT, K01343) [EC 3.4.21.68]: human PLAT
  calmodulin (CALM, K02183): human CALML6, CALML5, CALM1, CALM2, CALM3, CALML3, CALML4; budding yeast CMD1
  GTPase HRas (HRAS, K02833): human HRAS
  small subunit ribosomal protein S6e (RP-S6e, RPS6, K02991): human RPS6; budding yeast RPS6B, RPS6A
  plasminogen activator inhibitor 1 (SERPINE1, PAI1, K03982): human SERPINE1
  angiotensin II receptor type 1 (AGTR1, K04166): human AGTR1
  apelin receptor (APLNR, K04174): human APLNR
  protein kinase A (PKA, K04345) [EC 2.7.11.11]: human PRKACA, PRKACB, PRKACG, PRKX; budding yeast TPK1, TPK3, TPK2
  guanine nucleotide-binding protein G(I)/G(S)/G(O) subunit gamma-12 (GNG12, K04347): human GNG12, 648044
  RAF proto-oncogene serine/threonine-protein kinase (RAF1, K04366) [EC 2.7.11.1]: human RAF1
  mitogen-activated protein kinase kinase 1 (MAP2K1, MEK1, K04368) [EC 2.7.12.2]: human MAP2K1
  mitogen-activated protein kinase kinase 2 (MAP2K2, MEK2, K04369) [EC 2.7.12.2]: human MAP2K2
  mitogen-activated protein kinase 1/3 (ERK, MAPK1_3, K04371) [EC 2.7.11.24]: human MAPK1, MAPK3; budding yeast FUS3, KSS1
  MADS-box transcription enhancer factor 2C (MEF2C, K04454): human MEF2C
  RAC serine/threonine-protein kinase (AKT, K04456) [EC 2.7.11.1]: human AKT3, AKT1, AKT2
  mothers against decapentaplegic homolog 2 (SMAD2, K04500): human SMAD2, SMAD3
  mothers against decapentaplegic homolog 4 (SMAD4, K04501): human SMAD4
  G1/S-specific cyclin-D1 (CCND1, K04503): human CCND1
  guanine nucleotide-binding protein G(I)/G(S)/G(T) subunit beta-1 (GNB1, K04536): human GNB1; budding yeast STE4
  guanine nucleotide-binding protein G(I)/G(S)/G(T) subunit beta-2 (GNB2, K04537): human GNB2
  guanine nucleotide-binding protein subunit beta-4 (GNB4, K04538): human GNB4
  guanine nucleotide-binding protein subunit beta-5 (GNB5, K04539): human GNB5
  guanine nucleotide-binding protein G(I)/G(S)/G(O) subunit gamma-3 (GNG3, K04540): human GNG3
  guanine nucleotide-binding protein G(I)/G(S)/G(O) subunit gamma-4 (GNG4, K04541): human GNG4
  guanine nucleotide-binding protein G(I)/G(S)/G(O) subunit gamma-5 (GNG5, K04542): human GNG5
  guanine nucleotide-binding protein G(I)/G(S)/G(O) subunit gamma-7 (GNG7, K04543): human GNG7
  guanine nucleotide-binding protein G(I)/G(S)/G(O) subunit gamma-8 (GNG8, K04544): human GNG8
  guanine nucleotide-binding protein G(I)/G(S)/G(O) subunit gamma-10 (GNG10, K04545): human GNG10
  guanine nucleotide-binding protein G(I)/G(S)/G(O) subunit gamma-11 (GNG11, K04546): human GNG11
  guanine nucleotide-binding protein G(I)/G(S)/G(O) subunit gamma-13 (GNG13, K04547): human GNG13
  guanine nucleotide-binding protein G(T) subunit gamma-T1 (GNGT1, K04548): human GNGT1
  guanine nucleotide-binding protein G(I)/G(S)/G(O) subunit gamma-T2 (GNGT2, K04549): human GNGT2
  guanine nucleotide-binding protein G(i) subunit alpha (GNAI, K04630): human GNAI1, GNAI2, GNAI3; budding yeast GPA2
  guanine nucleotide-binding protein G(q) subunit alpha (GNAQ, K04634): human GNAQ
  guanine nucleotide-binding protein subunit alpha-13 (GNA13, K04639): human GNA13
  TGF-beta receptor type-1 (TGFBR1, ALK5, K04674) [EC 2.7.11.30]: human TGFBR1
  ribosomal protein S6 kinase beta (RPS6KB, K04688) [EC 2.7.11.1]: human RPS6KB1, RPS6KB2
  sphingosine kinase (SPHK, K04718) [EC 2.7.1.91]: human SPHK2, SPHK1; budding yeast LCB5, LCB4
  inositol 1,4,5-triphosphate receptor type 1 (ITPR1, K04958): human ITPR1
  inositol 1,4,5-triphosphate receptor type 2 (ITPR2, K04959): human ITPR2
  inositol 1,4,5-triphosphate receptor type 3 (ITPR3, K04960): human ITPR3
  ryanodine receptor 1 (RYR1, K04961): human RYR1
  ryanodine receptor 2 (RYR2, K04962): human RYR2
  ryanodine receptor 3 (RYR3, K04963): human RYR3
  apelin (APLN, K05225): human APLN
  cadherin 1, type 1, E-cadherin (CDH1, CDHE, K05689): human CDH1
  solute carrier family 9 (sodium/hydrogen exchanger), member 1 (SLC9A1, NHE1, K05742): human SLC9A1
  solute carrier family 8 (sodium/calcium exchanger) (SLC8A, NCX, K05849): human SLC8A2, SLC8A1, SLC8A3
  phosphatidylinositol phospholipase C, beta (PLCB, K05858) [EC 3.1.4.11]: human PLCB1, PLCB2, PLCB3, PLCB4
  calcium/calmodulin-dependent protein kinase IV (CAMK4, K05869) [EC 2.7.11.17]: human CAMK4
  jagged-1 (JAG1, CD339, K06052): human JAG1, JAG2
  secreted phosphoprotein 1 (SPP1, BNSP, K06250): human SPP1
  connective tissue growth factor (insulin-like growth factor-binding protein 8) (CTGF, CCN2, K06827): human CCN2
  hormone-sensitive lipase (LIPE, HSL, K07188) [EC 3.1.1.79]: human LIPE
  5'-AMP-activated protein kinase, catalytic alpha subunit (PRKAA, AMPK, K07198) [EC 2.7.11.31]: human PRKAA1, PRKAA2
  5'-AMP-activated protein kinase, regulatory beta subunit (PRKAB, K07199): human PRKAB1, PRKAB2
  5'-AMP-activated protein kinase, regulatory gamma subunit (PRKAG, K07200): human PRKAG2, PRKAG3, PRKAG1; budding yeast SNF4
  alpha peroxisome proliferator-activated receptor gamma coactivator 1-alpha (PPARGC1A, PGC1A, K07202): human PPARGC1A
  serine/threonine-protein kinase mTOR (MTOR, FRAP, K07203) [EC 2.7.11.1]: human MTOR; budding yeast TOR1, TOR2
  guanine nucleotide-binding protein G(I)/G(S)/G(T) subunit beta-3 (GNB3, K07825): human GNB3
  guanine nucleotide-binding protein G(I)/G(S)/G(O) subunit gamma-2 (GNG2, K07826): human GNG2
  GTPase KRas (KRAS, KRAS2, K07827): human KRAS; budding yeast RAS2, RAS1
  GTPase NRas (NRAS, K07828): human NRAS
  Ras-related protein R-Ras (RRAS, K07829): human RRAS
  Ras-related protein R-Ras2 (RRAS2, TC21, K07830): human RRAS2
  Ras-related protein M-Ras (MRAS, K07831): human MRAS
  adenylate cyclase 1 (ADCY1, K08041) [EC 4.6.1.1]: human ADCY1
  adenylate cyclase 2 (ADCY2, K08042) [EC 4.6.1.1]: human ADCY2
  adenylate cyclase 3 (ADCY3, K08043) [EC 4.6.1.1]: human ADCY3
  adenylate cyclase 4 (ADCY4, K08044) [EC 4.6.1.1]: human ADCY4
  adenylate cyclase 5 (ADCY5, K08045) [EC 4.6.1.1]: human ADCY5
  adenylate cyclase 6 (ADCY6, K08046) [EC 4.6.1.1]: human ADCY6
  adenylate cyclase 7 (ADCY7, K08047) [EC 4.6.1.1]: human ADCY7
  adenylate cyclase 8 (ADCY8, K08048) [EC 4.6.1.1]: human ADCY8
  adenylate cyclase 9 (ADCY9, K08049) [EC 4.6.1.1]: human ADCY9
  phosphoinositide-3-kinase, regulatory subunit 4 (PIK3R4, VPS15, K08333) [EC 2.7.11.1]: human PIK3R4; budding yeast VPS15
  beclin (BECN, VPS30, K08334): human BECN2, BECN1; budding yeast VPS30
  perilipin-1 (PLIN1, K08768): human PLIN1
  solute carrier family 25 (mitochondrial uncoupling protein), member 7 (UCP1, SLC25A7, K08769): human UCP1
  early growth response protein 1 (EGR1, K09203): human EGR1
  MADS-box transcription enhancer factor 2A (MEF2A, K09260): human MEF2A
  MADS-box transcription enhancer factor 2B (MEF2B, K09261): human MEF2B, BORCS8-MEF2B
  MADS-box transcription enhancer factor 2D (MEF2D, K09262): human MEF2D
  myosin regulatory light chain 2 (MYL2, K10351): human MYL2
  microtubule-associated protein 1 light chain (MAP1LC, K10435): human MAP1LC3BP1, MAP1LC3C, MAP1LC3B2, MAP1LC3B, MAP1LC3A
  adenylate cyclase 10 (ADCY10, K11265) [EC 4.6.1.1]: human ADCY10
  histone deacetylase 4/5 (HDAC4_5, K11406) [EC 3.5.1.98]: human HDAC5, HDAC4
  transcription factor A, mitochondrial (TFAM, MTTFA, K11830): human TFAM
  nuclear respiratory factor 1 (NRF1, K11831): human NRF1
  actin, aortic smooth muscle (ACTA2, K12313): human ACTA2
  myosin light chain 3 (MYL3, K12749): human MYL3
  myosin light chain 4 (MYL4, K12750): human MYL4
  nitric-oxide synthase, brain (NOS1, K13240) [EC 1.14.13.39]: human NOS1
  nitric-oxide synthase, inducible (NOS2, K13241) [EC 1.14.13.39]: human NOS2
  nitric-oxide synthase, endothelial (NOS3, K13242) [EC 1.14.13.39]: human NOS3
  cGMP-inhibited 3',5'-cyclic phosphodiesterase B (PDE3B, K13296) [EC 3.1.4.17]: human PDE3A, PDE3B
  krueppel-like factor 2 (KLF2, K17845): human KLF2
  novel protein kinase C epsilon type (PRKCE, K18050) [EC 2.7.11.13]: human PRKCE
  Notch 3 (NOTCH3, K20995): human NOTCH3
  phosphatidylinositol-4,5-bisphosphate 3-kinase catalytic subunit gamma (PIK3CG, K21289) [EC 2.7.1.153]: human PIK3CG
  phosphoinositide-3-kinase regulatory subunit 5/6 (PIK3R5_6, K21290): human PIK3R6, PIK3R5
  mothers against decapentaplegic homolog 3 (SMAD3, K23605): human SMAD3
  apelin receptor early endogenous ligand (APELA, K25355): human APELA

## Compounds
  Calcium cation (C00076)
  H+ (C00080)
  Diacylglycerol (C00165)
  Fibrin (C00290)
  Nitric oxide (C00533)
  3',5'-Cyclic AMP (C00575)
  D-myo-Inositol 1,4,5-trisphosphate (C01245)
  Sodium cation (C01330)
  Sphingosine 1-phosphate (C06124)

## Related pathways
  MAPK signaling pathway (map04010)
  Calcium signaling pathway (map04020)
  Autophagy - animal (map04140)
  mTOR signaling pathway (map04150)
  PI3K-Akt signaling pathway (map04151)
  AMPK signaling pathway (map04152)
  Vascular smooth muscle contraction (map04270)
  Tight junction (map04530)
  Regulation of lipolysis in adipocytes (map04923)

## Cross-references
  GO: 0060183

## References
  Yang P et al. Apelin, Elabela/Toddler, and biased agonists as novel therapeutic agents in the cardiovascular system. Trends Pharmacol Sci 36:560-7 (2015) doi:10.1016/j.tips.2015.06.002
  Andersen CU et al. Apelin and pulmonary hypertension. Pulm Circ 1:334-46 (2011) doi:10.4103/2045-8932.87299
  Chapman NA et al. The apelin receptor: physiology, pathology, cell signalling, and ligand modulation of a peptide-activated class A GPCR. Biochem Cell Biol 92:431-40 (2014) doi:10.1139/bcb-2014-0072
  Japp AG and Newby DE. The apelin-APJ system in heart failure: pathophysiologic relevance and therapeutic potential. Biochem Pharmacol 75:1882-92 (2008) doi:10.1016/j.bcp.2007.12.015
  Folino A et al. Effects of apelin on the cardiovascular system. Heart Fail Rev 20:505-18 (2015) doi:10.1007/s10741-015-9475-x
  O'Carroll AM et al. The apelin receptor APJ: journey from an orphan to a multifaceted regulator of homeostasis. J Endocrinol 219:R13-35 (2013) doi:10.1530/JOE-13-0227
  Liu QF et al. Apelin-13-induced proliferation and migration induced of rat vascular smooth muscle cells is mediated by the upregulation of Egr-1. Biochem Biophys Res Commun 439:235-40 (2013) doi:10.1016/j.bbrc.2013.08.051
  Novakova V et al. Apelinergic system in endothelial cells and its role in angiogenesis in myocardial ischemia. Vascul Pharmacol 76:1-10 (2016) doi:10.1016/j.vph.2015.08.005
  Castan-Laurell I et al. Apelin, diabetes, and obesity. Endocrine 40:1-9 (2011) doi:10.1007/s12020-011-9507-9
  Li L et al. Jagged-1/Notch3 signaling transduction pathway is involved in apelin-13-induced vascular smooth muscle cells proliferation. Acta Biochim Biophys Sin (Shanghai) 45:875-81 (2013) doi:10.1093/abbs/gmt085
  Wu D et al. Apelin/APJ system: a promising therapy target for hypertension. Mol Biol Rep 41:6691-703 (2014) doi:10.1007/s11033-014-3552-4
  Liu C et al. PI3K/Akt signaling transduction pathway is involved in rat vascular smooth muscle cell proliferation induced by apelin-13. Acta Biochim Biophys Sin (Shanghai) 42:396-402 (2010) doi:10.1093/abbs/gmq035
  Xie F et al. Apelin-13 promotes cardiomyocyte hypertrophy via PI3K-Akt-ERK1/2-p70S6K and PI3K-induced autophagy. Acta Biochim Biophys Sin (Shanghai) 47:969-80 (2015) doi:10.1093/abbs/gmv111
  Lu L et al. Apelin/APJ system: A bifunctional target for cardiac hypertrophy. Int J Cardiol 230:164-170 (2017) doi:10.1016/j.ijcard.2016.11.215
  Carmen GY and Victor SM. Signalling mechanisms regulating lipolysis. Cell Signal 18:401-8 (2006) doi:10.1016/j.cellsig.2005.08.009
  Hu H et al. Apelin/APJ system as a therapeutic target in diabetes and its complications. Mol Genet Metab 119:20-7 (2016) doi:10.1016/j.ymgme.2016.07.012
  Bertrand C et al. Apelin and energy metabolism. Front Physiol 6:115 (2015) doi:10.3389/fphys.2015.00115
  Yao F et al. Apelin-13 impedes foam cell formation by activating Class III PI3K/Beclin-1-mediated autophagic pathway. Biochem Biophys Res Commun 466:637-43 (2015) doi:10.1016/j.bbrc.2015.09.045
  Than A et al. Apelin inhibits adipogenesis and lipolysis through distinct molecular pathways. Mol Cell Endocrinol 362:227-41 (2012) doi:10.1016/j.mce.2012.07.002
  Yu XH et al. Apelin and its receptor APJ in cardiovascular diseases. Clin Chim Acta 428:1-8 (2014) doi:10.1016/j.cca.2013.09.001
  Than A et al. Apelin Enhances Brown Adipogenesis and Browning of White Adipocytes. J Biol Chem 290:14679-91 (2015) doi:10.1074/jbc.M115.643817
  Fu J et al. Molecular pathways regulating the formation of brown-like adipocytes in white adipose tissue. Diabetes Metab Res Rev 31:433-52 (2015) doi:10.1002/dmrr.2600
  Aharoni-Simon M et al. Fatty liver is associated with impaired activity of PPARgamma-coactivator 1alpha (PGC1alpha) and mitochondrial biogenesis in mice. Lab Invest 91:1018-28 (2011) doi:10.1038/labinvest.2011.55
  McLean DL et al. Apelin/APJ signaling is a critical regulator of statin effects in vascular endothelial cells--brief report. Arterioscler Thromb Vasc Biol 32:2640-3 (2012) doi:10.1161/ATVBAHA.112.300317
  Pchejetski D et al. Apelin prevents cardiac fibroblast activation and collagen production through inhibition of sphingosine kinase 1. Eur Heart J 33:2360-9 (2012) doi:10.1093/eurheartj/ehr389
  Huang S et al. The apelin-APJ axis: A novel potential therapeutic target for organ fibrosis. Clin Chim Acta 456:81-8 (2016) doi:10.1016/j.cca.2016.02.025
  Liu G et al. Galpha13 regulates MEF2-dependent gene transcription in endothelial cells: role in angiogenesis. Angiogenesis 12:1-15 (2009) doi:10.1007/s10456-008-9123-3
  Kang Y et al. Apelin-APJ signaling is a critical regulator of endothelial MEF2 activation in cardiovascular development. Circ Res 113:22-31 (2013) doi:10.1161/CIRCRESAHA.113.301324
  Wang LY et al. The regulatory peptide apelin: a novel inhibitor of renal interstitial fibrosis. Amino Acids 46:2693-704 (2014) doi:10.1007/s00726-014-1826-8
  Zhou Y et al. MicroRNA-503 promotes angiotensin II-induced cardiac fibrosis by targeting Apelin-13. J Cell Mol Med 20:495-505 (2016) doi:10.1111/jcmm.12754
  Zhong JC et al. Targeting the apelin pathway as a novel therapeutic approach for cardiovascular diseases. Biochim Biophys Acta 1863:1942-1950 (2017) doi:10.1016/j.bbadis.2016.11.007
  PubMed ids linked to this entry: 16182514, 18272138, 19093215, 20539939, 21464822, 21725702, 22028387, 22140623, 22842084, 22995518, 23603510, 23924696, 23943882, 23973488, 24055369, 24990699, 25139773, 25164121, 25275559, 25652330, 25914650, 25931124, 26143239, 26254105, 26385179, 26607438, 26756969, 26944568, 27650065, 27825851, 27979574
